Pathway figure: Transcriptome analysis reveals early activation of MAPK pathways involved in the resistance of Setaria italica against Pyricularia setariae
Paper: Transcriptome analysis reveals early activation of MAPK pathways involved in the resistance of Setaria italica against Pyricularia setariae. Shang Feng, et al. Front Plant Sci. 2025 Nov 27;16(NA). PMC12695818, F10

Caption: Pattern diagram of MAPK pathway regulating the response of millet to Ps3
